MNXR117476: RXN-12300.c

Reaction: (3Z)-hex-3-en-1-ol (MNXM1108072) + NADP(+) (MNXM5) = H(+) (MNXM1) + (3Z)-hexenal (MNXM734892) + NADPH (MNXM738702)
Mass and charge balanced.
EC numbers: 1.1.1; 1.1.1.-

The same reaction in each source database:
- MetaCyc RXN-12300: (3Z)-hexenal + NADPH + H+ => (3Z)-hex-3-en-1-ol + NADP+
- ModelSEED rxn19089 (RXN-12300.c): NADPH + H+ + 3-Hexenal = NADP + 3-Hexenol
- ModelSEED rxn22761 (RXN-12300.d): NADPH + H+ + 3-Hexenal = NADP + 3-Hexenol
